A pathway in Homo sapiens.

Steps of the pathway:
- Lysophosphatidic Acid -> (EDG5 (S1PR2), EDG3 (S1PR3), EDG1 (S1PR1), EDG2 (LPAR1), EDG6 (S1PR4))
- Cannabinoid -> (CNR2, CNR1)
- Melatonin -> (MTNR1A, GPR50, MTNR1B)
- Prostanoids -> (PTGER1, PTGER2, PTGER4, TBXA2R, PTGIR, PTGDR, PTGER3, PTGFR)
- MTNR1A -> [Gi Pathway]
- PTGDR -> [Gq/G11 Pathway]
- CNR1 -> [Gi Pathway]
- PTAFR -> [Gq/G11 Pathway]
- GPR50 -> [Gi Pathway]
- PTGER2 -> [Gq/G11 Pathway]
- PTGER3 -> [Gi Pathway]
- PTGER4 -> [Gq/G11 Pathway]
- PTGFR -> [Gq/G11 Pathway]
- TBXA2R -> [Gq/G11 Pathway]

Gene products (19): MTNR1A, CNR2, GPR50, PTGER1, PTGER2, S1PR2, PTGER4, S1PR3, S1PR1, CNR1, TBXA2R, PTAFR, LPAR1, PTGIR, PTGDR, PTGER3, S1PR4, MTNR1B, PTGFR

Small molecules: Lysophosphatidic Acid, Prostanoids, Cannabinoid, Melatonin

Pathway name: Small ligand GPCRs
Organism: Homo sapiens. WikiPathways WP247.
Classified as: G protein mediated signaling pathway

G protein–coupled receptors (GPCRs) which are also known as seven-(pass)-transmembrane domain receptors, 7TM receptors, heptahelical receptors, serpentine receptor, and G protein–linked receptors (GPLR), constitute a large protein family of receptors that detect molecules outside the cell and activate internal signal transduction pathways and, ultimately, cellular responses. Coupling with G proteins, they are called seven-transmembrane receptors because they pass through the cell membrane seven times. Source: Wikipedia

These small ligand receptors are part of the Rhodopsin-like family of GPCRs. Source: Wikipedia

Linked pathways: Gi Pathway; Gq/G11 Pathway
Diagram labels: Platelet Activating